Reaction: PYRUVFORMLY-CPLX = PYRUVFORMLY-INACTIVE-CPLX
Not balanced or not checked.
Compounds:
- PYRUVFORMLY-CPLX (MNXM680998; seedM:cpd29536)
- PYRUVFORMLY-INACTIVE-CPLX (MNXM680999; seedM:cpd29537)

The same reaction in each source database:
- ModelSEED: PYRUVFORMLY-CPLX = PYRUVFORMLY-INACTIVE-CPLX

Names: PFLDEACTIV-RXN.c

Source identifiers: ModelSEED rxn28058
MetaNetX MNXR178181
